# PF-04418948
Type: synthetic organic

Targets:
- EP2 receptor [Ptger2] (antagonist; pKB 8.3; mouse; PMID 22747912)
- EP2 receptor [PTGER2] (antagonist, selective; pKB 8.3; human; PF-04418948 has weaker affinity at the EP2-receptor in guinea-pigs; PMID 21595651, 22747912)